EC 3.1.1.4: phospholipase A2 (BRENDA) (part 19 of 22)
Reaction: phosphatidylcholine + H2O = 1-acylglycerophosphocholine + a carboxylate

Protein in Oryza sativa: studied in [Burke 2009a]; PLA2-II (Q9XG81) [Guy 2009]
Natural substrates and products in Oryza sativa: the phospholipase A2 superfamily consists of many different groups of enzymes that catalyze the hydrolysis of the sn-2 ester bond in a variety of different phospholipids, products of the hydrolysis of the sn-2 ester bond of phospholipid are a free fatty acid and lysophospholipid [Burke 2009a]
Substrates and products in Oryza sativa: 1-palmitoyl-2-oleoylglycerophosphocholine + H2O -> ? [Guy 2009]
Metals and ions in Oryza sativa: Ca2+ (required by sPLA2) [Burke 2009a]; Ca2+ (Ca2+-binding loop) [Guy 2009]
Specific activity in Oryza sativa: 33 µmol/min/mg (construct A (Leu-1 mutated to an alanine) and construct B (extra glycine inserted between the start methionine and Leu-1)) [Guy 2009]
Localisation in Oryza sativa: extracellular (PLA2-I and PLA2-II) [Burke 2009a]
Source tissue in Oryza sativa: shoot (green shoot, PLA2-I and PLA2-II) [Burke 2009a]
Variants in Oryza sativa: construct A (Leu-1 mutated to an alanine) and construct B (extra glycine inserted between the start methionine and Leu-1), both variants show similar specific activity after refolding [Guy 2009]
Crystal structure in Oryza sativa: isoform 2 phospholipase A2, by the sitting drop, vapor-diffusion method, to 2.0 A resolution. The N-terminal half of the chain contains mainly loop structure, including the conserved Ca2+-binding loop, but starts with a short 3(10)-helix and also includes two short anti-parallel beta-strands. The C-terminal half is folded into three anti-parallel alpha-helices, of which the two first contain the conserved catalytic histidine and calcium liganding aspartate residues. The structure is stabilized by six disulfide bonds. The water structure around the calcium ion binding site suggests the involvement of a second water molecule in the mechanism for hydrolysis, the water-assisted calcium-coordinate oxyanion mechanism. The octanoate molecule in the complex structure is bound in a hydrophobic pocket, which extends to the likely membrane interface and is proposed to model the binding of the product fatty acid [Guy 2009]
Cloning in Oryza sativa: cDNA coding for the predicted mature PLA2 protein, amino acids 1-128 without the signal peptide, designed with optimized codons for high level expression in Escherichia coli strain Tuner (DE3) LacI [Guy 2009]
Purification in Oryza sativa: by centrifugation, sonication and gel filtration [Guy 2009]
Names used in Oryza sativa: Ca2+-independent iPLA2 [Burke 2009a]; cytosolic cPLA2 [Burke 2009a]; PLA2 [Burke 2009a]; PLA2-I [Burke 2009a]; secreted sPLA2 [Burke 2009a]; class XIB phospholipase A2 [Guy 2009]; sPLA2 [Guy 2009]

Protein in Rhodnius prolixus: studied in [Figueiredo 2008a, Figueiredo 2008b]
Substrates and products in Rhodnius prolixus: 1-palmitoyl-2-[12-[(7-nitro-2-1,3-benzoxadiazol-4-yl)amino]dodecanoyl]-sn-glycero-3-phosphocholine + H2O -> ? [Figueiredo 2008a]
Metals and ions in Rhodnius prolixus: Ca2+ (soluble PLA2 shows Ca+2-dependent and independent fractions, corresponding to 3% or 68% of total activity, respectively) [Figueiredo 2008a]
Inhibitors (-) in Rhodnius prolixus: dexamethasone (inhibitor of PLA2, phagocytosis of hemocyte monolayers is significantly reduced in cells provided by insects treated with dexamethasone (0.125 mM), when compared to untreated controls or hemocytes taken from insects treated with dexamethasone but that receive inoculation of arachidonic acid or platelet activating factor. Inhibits total PLA2 activity in lysates from hemocytes by 42%. Cell-free hemolymph PLA2 activity is not affected by dexamethasone treatment (slight but not significant inhibition)) [Figueiredo 2008a]; dexamethasone (specific phopholipase A2, blocks phagocytosis of yeast cells by bloodsucking bug hemocytes) [Figueiredo 2008b]
Function in Rhodnius prolixus: physiological function (role of PLA2 in the regulation of arachidonic acid and insect platelet activating factor biosynthesis) [Figueiredo 2008a]; physiological function (interaction between hemocytes of bloodsucking bug and Saccharomyces cerevisiae cells is mediated by a rapid generation of arachidonic acid and its products through the action of PLA2) [Figueiredo 2008b]
Expression in Rhodnius prolixus: down-regulated (following oral infection with Trypanosoma rangeli, significant attenuation of PLA2 activities in hemocytes (cPLA2, sPLA2 and iPLA2) in cell-free hemolymph. Trypanosoma rangeli infection inhibits total PLA2 activity in lysates from hemocytes by 39%) [Figueiredo 2008a]; up-regulated (following oral infection with Trypanosoma rangeli, significant enhancement of sPLA2 activities in cell-free hemolymph) [Figueiredo 2008a]
Source tissue in Rhodnius prolixus: hemocyte [Figueiredo 2008a, Figueiredo 2008b]; hemolymph [Figueiredo 2008a]; larva [Figueiredo 2008a, Figueiredo 2008b]
Names used in Rhodnius prolixus: Ca+2-independent PLA2 [Figueiredo 2008a]; cPLA2 [Figueiredo 2008a]; cytosolic PLA2 [Figueiredo 2008a]; iPLA2 [Figueiredo 2008a]; phospholipase A2 [Figueiredo 2008a, Figueiredo 2008b]; PLA2 [Figueiredo 2008a, Figueiredo 2008b]; secreted PLA2 [Figueiredo 2008a]; sPLA2 [Figueiredo 2008a]

Protein in Pyrococcus horikoshii: studied in [Feng 2000]
Substrates and products in Pyrococcus horikoshii: 1-hexadecanoyl-2-[N-(7-nitrobenz-2-oxa-1,3-diazol-4-yl)aminohexanoyl]-sn-glycero-3-phosphocholine + H2O -> 1-hexadecanoyl-sn-glycero-3-phosphocholine + 6-[(7-nitro-2,1,3-benzoxadiazol-4-yl)amino]hexanoic acid (sensitive fluorescent substrate that is stable at 95°C) [Feng 2000]; 1-palmitoyl-2-arachidonoyl-sn-glycero-3-phosphocholine + H2O -> 1-palmitoyl-sn-glycero-3-phosphocholine + arachidonate (the enzyme has similar activities toward 1-palmitoyl-2-arachidonoyl-sn-glycero-3-phosphocholine and 1-palmitoyl-2-arachidonoyl-sn-glycero-3-phosphoethanolamine) [Feng 2000]; 1-palmitoyl-2-arachidonoyl-sn-glycero-3-phosphoethanolamine + H2O -> 1-palmitoyl-sn-glycero-3-phosphoethanolamine + arachidonate (the enzyme has similar activities toward 1-palmitoyl-2-arachidonoyl-sn-glycero-3-phosphocholine and 1-palmitoyl-2-arachidonoyl-sn-glycero-3-phosphoethanolamine) [Feng 2000]; 1-palmitoyl-2-linoleoyl-sn-glycero-3-phosphocholine + H2O -> 1-palmitoyl-sn-glycero-3-phosphocholine + linoleate (the enzyme has similar activities toward 1-palmitoyl-2-arachidonoyl-sn-glycero-3-phosphocholine and 1-palmitoyl-2-arachidonoyl-sn-glycero-3-phosphoethanolamine) [Feng 2000]; 1-palmitoyl-2-oleoyl-sn-glycero-3-phosphocholine + H2O -> 1-palmitoyl-sn-glycero-3-phosphocholine + oleate (the enzyme has similar activities toward 1-palmitoyl-2-arachidonoyl-sn-glycero-3-phosphocholine and 1-palmitoyl-2-arachidonoyl-sn-glycero-3-phosphoethanolamine) [Feng 2000]; no fatty acid is produced by the cell lysate when trimyristin, tristearin, or triolein is incubated at 90°C overnight. Therefore, no thermostable lipase activity is observed in the PLA2 from Pyrococcus horikoshii [Feng 2000]
Activators (+) in Pyrococcus horikoshii: glycerol (3-20% (v/v), activity is enhanced more than 5-18fold) [Feng 2000]
Inhibitors (-) in Pyrococcus horikoshii: Ca2+ (activity is unaffected by the addition of 0.0001-1 mM calcium, but is inhibited slightly by the addition of 2-10 mM calcium) [Feng 2000]; activity is unaffected by the addition of 1-5 mM EDTA or 0.01-20 mM dithiothreitol [Feng 2000]
Localisation in Pyrococcus horikoshii: cytosol [Feng 2000]
pH optimum in Pyrococcus horikoshii: 7 [Feng 2000]
pH range in Pyrococcus horikoshii: 6.5-7.5 (pH 6.5: about 50% of maximal acfivity, pH 7.5: 75% of maximal activity) [Feng 2000]
Temperature optimum in Pyrococcus horikoshii: 90 °C [Feng 2000]
Temperature range in Pyrococcus horikoshii: 80-95 °C (80°C: about 80% of maximal activity, 95°C: about 20% of maximal activity) [Feng 2000]
Thermal stability in Pyrococcus horikoshii: 80 °C (the enzyme retains more than 95% activity for 80 min at pH 7.5) [Feng 2000]; 90 °C (the enzyme retains more than 85% activity for 80 min at pH 7.5) [Feng 2000]; 100 °C (80 min, pH 7.5, 65% inactivation) [Feng 2000]
Purification in Pyrococcus horikoshii: partial, the phospholipase A2 is difficult to purify by general chromatography because of aggregation [Feng 2000]
Names used in Pyrococcus horikoshii: PLA1 [Feng 2000]

Protein in Streptomyces coelicolor: studied in [Jovel 2006]
Substrates and products in Streptomyces coelicolor: L-alpha-phosphatidylcholine + H2O -> 1-acylglycerophosphocholine + a carboxylate [Jovel 2006]
Localisation in Streptomyces coelicolor: extracellular (secreted phospholipase A2) [Jovel 2006]
Subunits in Streptomyces coelicolor: monomer (1 * 13000, recombinant secreted phospholipase A2, SDS-PAGE, 1 * 13530, secreted phospholipase A2, MALDI-TOF mass spectrometry) [Jovel 2006]; three-dimensional structure and homology modeling, overview [Jovel 2006]
Molecular weight in Streptomyces coelicolor: 11000 Da (recombinant secreted phospholipase A2, gel filtration) [Jovel 2006]; 13000 Da (1 * 13000, recombinant secreted phospholipase A2, SDS-PAGE, 1 * 13530, secreted phospholipase A2, MALDI-TOF mass spectrometry) [Jovel 2006]; 13530 Da (1 * 13000, recombinant secreted phospholipase A2, SDS-PAGE, 1 * 13530, secreted phospholipase A2, MALDI-TOF mass spectrometry) [Jovel 2006]
pH optimum in Streptomyces coelicolor: 8 [Jovel 2006]
Temperature optimum in Streptomyces coelicolor: 37 °C (assay at) [Jovel 2006]
pI in Streptomyces coelicolor: 8.6 (isoelectric focusing, secreted PLA2) [Jovel 2006]
pH stability in Streptomyces coelicolor: 6.3 (recombinant secreted PLA2, stable at pH 6.3 and above, but unstable at pH 4.1 or pH 5.1) [Jovel 2006]
Thermal stability in Streptomyces coelicolor: 50 °C (purified recombinant secreted PLA2, stable for 10 min at pH 8.0 in the presence of 50 mM CaCl2) [Jovel 2006]
Cloning in Streptomyces coelicolor: secreted phospholipase A2, DNA and amino acid sequence determination and analysis, expression of in Escherichia coli strain BL21(DE3) in inclusion bodies [Jovel 2006]
Purification in Streptomyces coelicolor: recombinant solubilized secreted phospholipase A2 to homogeneity [Jovel 2006]
Renaturation in Streptomyces coelicolor: recombinant secreted PLA2 from inclusion bodies, after expression in Escherichia coli strain BL21(DE3), by solubilization with sodium deoxycholate and 2 M urea at pH 12, followed by refolding through dilution, overview [Jovel 2006]
Names used in Streptomyces coelicolor: PLA2 [Jovel 2006]; SCO1048 protein [Jovel 2006]; secreted phospholipase A2 [Jovel 2006]

Protein in Trimeresurus malabaricus: studied in [Kamble 2009]
Substrates and products in Trimeresurus malabaricus: determination of the cytolytic activity od sPLA2 using oleate-labelled, autoclaved Escherichia coli cells as substrate, overview [Kamble 2009]
Metals and ions in Trimeresurus malabaricus: Ca2+ (activates) [Kamble 2009]
Inhibitors (-) in Trimeresurus malabaricus: 3-[4'-(hydroxyimino-p-tolyl-methyl)-phenyl]-4-phenyl-sydnone (in vivo edema inducing activity, overview) [Kamble 2009]; 3-[4'-(hydroxyimino-p-tolyl-methyl)-phenyl]-sydnone (in vivo edema inducing activity, overview) [Kamble 2009]; 3-[4'-(hydroxyimino-phenyl-methyl)-phenyl]-4-phenyl-sydnone (in vivo edema inducing activity, overview) [Kamble 2009]; 3-[4'-(hydroxyimino-phenyl-methyl)-phenyl]-sydnone (in vivo edema inducing activity, overview) [Kamble 2009]; 3-[4-[hydroxyimino-(4'-n-butyl-phenyl)-methyl]-phenyl]-4-phenyl-sydnone (in vivo edema inducing activity, overview) [Kamble 2009]; 3-[4-[hydroxyimino-(4'-n-butyl-phenyl)-methyl]-phenyl]-sydnone (in vivo edema inducing activity, overview) [Kamble 2009]; 3-[4-[hydroxyimino-(4'-n-propyl-phenyl)-methyl]-phenyl]-4-phenylsydnone (in vivo edema inducing activity, overview) [Kamble 2009]; 3-[4-[hydroxyimino-(4'-n-propyl-phenyl)-methyl]-phenyl]-sydnone (in vivo edema inducing activity, overview) [Kamble 2009]; luffariellin B [Kamble 2009]
Localisation in Trimeresurus malabaricus: extracellular (secretory PLA2) [Kamble 2009]
Source tissue in Trimeresurus malabaricus: venom [Kamble 2009]
pH optimum in Trimeresurus malabaricus: 7.5 (indirect hemolytic assay at) [Kamble 2009]; 8 (enzymatic assay at) [Kamble 2009]
Temperature optimum in Trimeresurus malabaricus: 37 °C (assay at) [Kamble 2009]
Names used in Trimeresurus malabaricus: secretory phospholipase A2 [Kamble 2009]; sPLA2 [Kamble 2009]

Protein in Bothrocophias hyoprora: studied in [Huancahuire-Vega 2011]
Substrates and products in Bothrocophias hyoprora: 4-nitro-3-(octanoyloxy) benzoic acid + H2O -> 3-hydroxy-4-nitrobenzoate + octanoate [Huancahuire-Vega 2011]
Metals and ions in Bothrocophias hyoprora: Ca2+ (dependent on Ca2+, full activity at 10 mM) [Huancahuire-Vega 2011]
Inhibitors (-) in Bothrocophias hyoprora: Cd2+ [Huancahuire-Vega 2011]; Mg2+ [Huancahuire-Vega 2011]; Mn2+ [Huancahuire-Vega 2011]; Zn2+ [Huancahuire-Vega 2011]
KM in Bothrocophias hyoprora: 1.96 mM for 4-nitro-3-(octanoyloxy) benzoic acid (at pH 8.0, 37°C) [Huancahuire-Vega 2011]
Specific activity in Bothrocophias hyoprora: 0.3 µmol/min/mg (crude enzyme, in 10 mM Tris-HCl, 10 mM CaCl2 and 100 mM NaCl, pH 8.0, at 37°C) [Huancahuire-Vega 2011]; 408.3 µmol/min/mg (after 1361.7fold purification, in 10 mM Tris-HCl, 10 mM CaCl2 and 100 mM NaCl, pH 8.0, at 37°C) [Huancahuire-Vega 2011]
Function in Bothrocophias hyoprora: physiological function (ex vivo, whole venom and TX-I phospholipases A2 cause blockade of the neuromuscular transmission in young chick biventer cervicis preparations similar to other isolated snake venom toxins from the Bothrops genus. In vivo, both induce local myotoxicity and systemic interleukin-6 response upon intramuscular injection, additionally, induce moderate footpad edema. In vitro, both induce low cytotoxicity in skeletal muscle myoblasts, however TX-I phospholipases A2 is able to lyse myotubes) [Huancahuire-Vega 2011]
Subunits in Bothrocophias hyoprora: x * 14249, MALDI-TOF mass spectrometry [Huancahuire-Vega 2011]
Molecular weight in Bothrocophias hyoprora: 14249 Da (x * 14249, MALDI-TOF mass spectrometry) [Huancahuire-Vega 2011]
pH optimum in Bothrocophias hyoprora: 8 [Huancahuire-Vega 2011]
Temperature optimum in Bothrocophias hyoprora: 35-45 °C [Huancahuire-Vega 2011]
Purification in Bothrocophias hyoprora: gamma-Bondapack C18 column chromatography [Huancahuire-Vega 2011]
Names used in Bothrocophias hyoprora: myotoxic phospholipase A2 [Huancahuire-Vega 2011]; PLA2 [Huancahuire-Vega 2011]; TX-I [Huancahuire-Vega 2011]

Protein in Crotalus oreganus lutosus: C0HK05 [Almeida 2016]
Substrates and products in Crotalus oreganus lutosus: 4-nitro-3-octanoyloxy benzoic acid + H2O -> ? [Almeida 2016]
Metals and ions in Crotalus oreganus lutosus: Ca2+ (activity is dependent on Ca2+ (10 mM). ColTx-I shows low activity when the enzymatic assay is performed using only the Tris-HCl buffer (pH 8.0) with no added calcium. None of the other tested ions (Cd2+, Mg2+, Mn2+, Zn2+) activates the purified toxin) [Almeida 2016]
Inhibitors (-) in Crotalus oreganus lutosus: Cd2+ (10 mM, notable inhibition even in the presence of 10 mM Ca2+) [Almeida 2016]; Zn2+ (10 mM, notable inhibition even in the presence of 10 mM Ca2+) [Almeida 2016]
KM in Crotalus oreganus lutosus: 8.09 mM for 4-nitro-3-octanoyloxy benzoic acid (pH 8.0, 37°C) [Almeida 2016]
kcat/KM in Crotalus oreganus lutosus: 0.01597 mM-1 s-1 for 4-nitro-3-octanoyloxy benzoic acid (pH 8.0, 37°C) [Almeida 2016]
Specific activity in Crotalus oreganus lutosus: 0.01587 µmol/min/mg (pH 8.0, 37°C) [Almeida 2016]
Function in Crotalus oreganus lutosus: physiological function (phospholipases A2 (PLA2s) play key roles in the pathogenesis of the local tissue damage characteristic of crotaline and viperine snake envenomations. ColTx-I induces a complex series of degenerative events associated with edema, inflammatory infiltrate and skeletal muscle necrosis. IT plays a relevant role in Crotalus oreganus lutosus envenomation) [Almeida 2016]
Source tissue in Crotalus oreganus lutosus: venom [Almeida 2016]
Subunits in Crotalus oreganus lutosus: monomer (1 * 14000, SDS-PAGE) [Almeida 2016]; monomer (1 * 14145, calculated from sequence) [Almeida 2016]
Molecular weight in Crotalus oreganus lutosus: 14000 Da (SDS-PAGE) [Almeida 2016]; 14145 Da (calculated from sequence) [Almeida 2016]
pH optimum in Crotalus oreganus lutosus: 8 [Almeida 2016]
pH range in Crotalus oreganus lutosus: 7-9 (pH 7.0: about 10% of maximal activity, pH 9.0: about 12.5% of maximal activity) [Almeida 2016]
Temperature optimum in Crotalus oreganus lutosus: 37 °C [Almeida 2016]
Temperature range in Crotalus oreganus lutosus: 25-60 °C (25°C: about 65% of maximal activity, 60°C: about 55% of maximal activity) [Almeida 2016]
Names used in Crotalus oreganus lutosus: ColTx-I [Almeida 2016]

Protein in Camelus dromedarius: studied in [Bacha 2006, Zarai 2010]
Natural substrates and products in Camelus dromedarius: phosphatidylcholine + H2O -> 1-acylglycerophosphocholine + a carboxylate [Bacha 2006]
Metals and ions in Camelus dromedarius: Ca2+ (activates maximally at 7 mM CaCl2) [Bacha 2006]
Activators (+) in Camelus dromedarius: sodium taurodeoxycholate (activates maximally at 3 mM) [Bacha 2006]
Specific activity in Camelus dromedarius: 600 µmol/min/mg (purified enzyme) [Bacha 2006]
Function in Camelus dromedarius: physiological function (does not show any hemolysis activity in intact erythrocytes. Is active at low surface pressure) [Zarai 2010]
Source tissue in Camelus dromedarius: pancreas [Bacha 2006, Zarai 2010]
Post-translational modification in Camelus dromedarius: no glycoprotein [Bacha 2006]
Subunits in Camelus dromedarius: monomer (1 * 13749) [Bacha 2006]
Molecular weight in Camelus dromedarius: 13749 Da (1 * 13749) [Bacha 2006]
pH optimum in Camelus dromedarius: 8 [Bacha 2006]
pH range in Camelus dromedarius: 6-10 (pH profile, overview) [Bacha 2006]
Temperature optimum in Camelus dromedarius: 37 °C [Bacha 2006]
Temperature range in Camelus dromedarius: 20-60 °C (temperature profile, overview) [Bacha 2006]
Purification in Camelus dromedarius: native enzyme 2000fold from delipidated pancreas by heat and acid treatment at 70°C and pH 3.0, ammonium sulfate fractionation, ethanol precipitation, gel filtration, anion and cation exchange chromatography, and reversed phase chromatography [Bacha 2006]
Names used in Camelus dromedarius: DrPLA2 [Bacha 2006]; phospholipase A2 [Zarai 2010]; PLA2 [Zarai 2010]

Protein in Calloselasma rhodostoma: studied in [Bonfim 2008]
Natural substrates and products in Calloselasma rhodostoma: Cr-IV 1 shows a rapid cytolytic effect on mouse skeletal muscle myoblasts and myotubes in culture. Cr-IV 1 induces myonecrosis and edema upon intramuscular and intravenous injections, respectively, in mice [Bonfim 2008]
Substrates and products in Calloselasma rhodostoma: 4-nitro-3-(octanoyloxy)benzoic acid + H2O -> ? (a synthetic chromogenic substrate) [Bonfim 2008]
Localisation in Calloselasma rhodostoma: extracellular [Bonfim 2008]
Source tissue in Calloselasma rhodostoma: venom [Bonfim 2008]
Subunits in Calloselasma rhodostoma: x * 13871, mass spectrometry, x * 14000, SDS-PAGE [Bonfim 2008]; determination of the amino acid composition, overview [Bonfim 2008]
Molecular weight in Calloselasma rhodostoma: 13871 Da (x * 13871, mass spectrometry, x * 14000, SDS-PAGE) [Bonfim 2008]; 14000 Da (x * 13871, mass spectrometry, x * 14000, SDS-PAGE) [Bonfim 2008]
pH optimum in Calloselasma rhodostoma: 8 (assay at) [Bonfim 2008]
Temperature optimum in Calloselasma rhodostoma: 37 °C (assay at) [Bonfim 2008]
pI in Calloselasma rhodostoma: 8 (sequence calculation) [Bonfim 2008]
Purification in Calloselasma rhodostoma: native enzyme from venom by gel filtration and C18 reverse phase HPLC [Bonfim 2008]
Names used in Calloselasma rhodostoma: Cr-IV 1 [Bonfim 2008]; Cr-IV 1 as a member of the D49 PLA2 family [Bonfim 2008]; Myotoxin [Bonfim 2008]; phospholipase A2 D49 [Bonfim 2008]; PLA2 [Bonfim 2008]

Protein in Vicia faba: studied in [Jung 2000]
Natural substrates and products in Vicia faba: role in the release of linolenic acid [Jung 2000]
Substrates and products in Vicia faba: 1-stearoyl-2-arachidonyl-sn-glycerol-3-phosphocholine + H2O -> 1-stearoyl-sn-glycero-3-phosphocholine + arachidonic acid [Jung 2000]; 1-stearoyl-2-linolenoyl-sn-glycerol-3-phosphocholine + H2O -> ? (preferred substrate) [Jung 2000]; 1-stearoyl-2-linoleoyl-sn-glycerol-3-phosphocholine + H2O -> 1-stearoyl-sn-glycero-3-phosphocholine + linoic acid [Jung 2000]; 1-stearoyl-2-palmitoyl-sn-glycerol-3-phosphocholine + H2O -> 1-stearoyl-sn-glycero-3-phosphocholine + palmitic acid [Jung 2000]; enzyme prefers phosphocholine to ethanolamine and unsaturated fatty acids to saturated fatty acids at sn-2 position of the phospholipids [Jung 2000]
Metals and ions in Vicia faba: no requirement for Ca2+ [Jung 2000]
Activators (+) in Vicia faba: Calmodulin [Jung 2000]; Triton X-100 (5fold increase of activity at 0.05%) [Jung 2000]
Inhibitors (-) in Vicia faba: 5,8,11,14-Eicosatetraynoic acid [Jung 2000]
Specific activity in Vicia faba: 0.0069 µmol/min/mg [Jung 2000]
Source tissue in Vicia faba: leaf [Jung 2000]
Molecular weight in Vicia faba: 48000 Da (SDS-PAGE) [Jung 2000]
pH optimum in Vicia faba: 7-8 [Jung 2000]
Stability in Vicia faba: partially purified enzyme is unstable [Jung 2000]
Storage in Vicia faba: -70°C, stable, purified enzyme [Jung 2000]

Protein in Diplodus annularis: A0A1L4FQZ9 [Smichi 2017]
Substrates and products in Diplodus annularis: 1-palmitoyl-2-oleoyl-sn-glycero-3-phosphocholine + H2O -> 1-palmitoyl-sn-glycero-3-phosphocholine + oleate [Smichi 2017]; the enzyme is able to hydrolyze mainly the sn-2 position of phospholipids [Smichi 2017]
Metals and ions in Diplodus annularis: Ca2+ (maximal activity in the presence of 6 mM Ca2+) [Smichi 2017]
Inhibitors (-) in Diplodus annularis: EDTA [Smichi 2017]
Molecular weight in Diplodus annularis: 15000 Da (enzyme expressed in Escherichia coli and refolded, MALDI-TOF spectrometry) [Smichi 2017]
pH optimum in Diplodus annularis: 8 [Smichi 2017]
pH range in Diplodus annularis: 6-10 (pH 6.0: about 75% of maximal activity, pH 10.0: about 80% of maximal activity) [Smichi 2017]
Temperature optimum in Diplodus annularis: 50 °C [Smichi 2017]
Temperature range in Diplodus annularis: 30-60 °C (30°C: about 40% of maximal activity, 60°C: about 35% of maximal activity) [Smichi 2017]
Thermal stability in Diplodus annularis: 50 °C (15 min, no loss of activity) [Smichi 2017]; 60 °C (15 min, 20% loss of activity) [Smichi 2017]; 70 °C (15 min, 80% loss of activity) [Smichi 2017]; 80 °C (15 min, 95% loss of activity) [Smichi 2017]
Cloning in Diplodus annularis: overexpression in Escherichia coli BL21 (DE3) [Smichi 2017]
Application in Diplodus annularis: biotechnology (the enzyme is active and stable at higher temperatures, which suggests its great potential in biotechnological applications) [Smichi 2017]
Names used in Diplodus annularis: PLA2 [Smichi 2017]

Protein in Ovis aries: studied in [Zahler 1981]
Natural substrates and products in Ovis aries: phosphatidylcholine + H2O -> lysophosphatidylcholine + a fatty acid [Zahler 1981]; phospholipids + H2O -> ? [Zahler 1981]
Substrates and products in Ovis aries: phosphatidylcholine + H2O -> 1-acylglycerophosphocholine + fatty acid [Zahler 1981]; phosphatidylethanolamine + H2O -> 1-acylglycerophosphorylethanolamine + fatty acid [Zahler 1981]; phosphatidylglycerol + H2O -> 1-acylglycerol + fatty acid [Zahler 1981]; phosphatidylserine + H2O -> 1-acylglycerophosphoserine + fatty acid [Zahler 1981]
Metals and ions in Ovis aries: Ca2+ [Zahler 1981]; Mg2+ (can replace Ca2+, decreased activity) [Zahler 1981]
Specific activity in Ovis aries: 4.725 µmol/min/mg (substrate: phosphatidylcholine) [Zahler 1981]
Localisation in Ovis aries: plasma membrane [Zahler 1981]
Source tissue in Ovis aries: erythrocyte [Zahler 1981]
Molecular weight in Ovis aries: 12000 Da (gel filtration) [Zahler 1981]; 18500 Da (SDS-PAGE) [Zahler 1981]
Stability in Ovis aries: cholate restores full activity of SDS-treated PLA2 [Zahler 1981]
Purification in Ovis aries: gel filtration, affinity chromatography, 2835fold [Zahler 1981]

Protein in Naja mossambica: studied in [Sundell 2003, Rose 2006, Sharbaugh 2010]
Natural substrates and products in Naja mossambica: stimulates CD11b translocation from the PMN granule store to the plasma membrane and enhances neutrophil motility on collagen-coated surfaces, first causes a non-enzymatic stimulation of PMN leading to the activation of cytosolic PMN PLA2 production and of arachidonate metabolites involved in stimulation of PMN degranulation and motility [Sundell 2003]
Substrates and products in Naja mossambica: DBPA + H2O -> ? (fluorogenic Dabcyl- and BODIPY-containing phospholipd-analogue) [Rose 2006]; DBPC + H2O -> ? (fluorogenic Dabcyl- and BODIPY-containing phospholipd-analogue) [Rose 2006]; DBPE + H2O -> ? (fluorogenic Dabcyl- and BODIPY-containing phospholipd-analogue) [Rose 2006]; DBPG + H2O -> ? (fluorogenic Dabcyl- and BODIPY-containing phospholipd-analogue) [Rose 2006]; preference of substrates in decreasing order: phosphatidylcholines, phosphatidylglycerols, phosphatidylethanolamines, phosphatidic acids [Rose 2006]; 1,2-dipalmitoyl-phosphatidylcholine + H2O -> 1-palmitoyl-glycerophosphorylcholine + palmitic acid (hydrolyzes the sn-2 position of a phospholipid liberating a fatty acid and a lysolipid) [Sharbaugh 2010]
Inhibitors (-) in Naja mossambica: aristolochic acid (partial inhibition) [Sundell 2003]; methyl arachidonyl fluorophosphonate (almost complete inhibition) [Sundell 2003]
Specific activity in Naja mossambica: synthesis of fluorogenic substrate analogues for rapid determination of head group modification on cell signaling [Rose 2006]
Function in Naja mossambica: metabolism (hydrolyzes dipalmitoylphosphatidylcholine monolayers in the presence of a supersaturated calcium oxalate subphase, inducing the rapid and plentiful nucleation of calcium oxalate at the lipid interface. Calcium oxalate crystal growth at a ternary monolayer of dipalmitoylphosphatidylcholine, palmitic acid, and a 22-carbon chain lysophospholipid dramatically increases relative to monolayers of just dipalmitoylphosphatidylcholine) [Sharbaugh 2010]; physiological function (possible link between increased phospholipase activity, which is associated with hyperoxaluria, and calcium oxalate precipitation) [Sharbaugh 2010]
Source tissue in Naja mossambica: venom [Sundell 2003, Rose 2006, Sharbaugh 2010]
Names used in Naja mossambica: phospholipase A2 [Sharbaugh 2010]; PLA2 [Sharbaugh 2010]

Protein in Lachesis muta muta: isoforms LmTX-1, LmTX-II [Damico 2005]; studied in [Damico 2006]
Natural substrates and products in Lachesis muta muta: enzyme causes a significant concentration-dependent neuromuscular blockade in the chick biventer cervicis preparation [Damico 2006]
Substrates and products in Lachesis muta muta: 4-nitro-3-(octanoyloxy) benzoic acid + H2O -> 3-hydroxy-4-nitrobenzoate + octanoate [Damico 2005]
Metals and ions in Lachesis muta muta: Ca2+ (required) [Damico 2005]
Inhibitors (-) in Lachesis muta muta: crotapotin (inhibitory to isoform LmTX-I) [Damico 2005]; Cu2+ [Damico 2005]; Zn2+ [Damico 2005]
Source tissue in Lachesis muta muta: venom [Damico 2005, Damico 2006]
Subunits in Lachesis muta muta: x * 14254.4, isoform LmTX-I, x * 14186.2, isoform LmTX-II, ESI/MS [Damico 2005]
pH optimum in Lachesis muta muta: 8 [Damico 2005]
Temperature optimum in Lachesis muta muta: 35-45 °C [Damico 2005]
pI in Lachesis muta muta: 8.6 (isoform LmTX-II, isoelectric focusing) [Damico 2005]; 8.7 (isoform LmTX-I, isoelectric focusing) [Damico 2005]
Names used in Lachesis muta muta: LmTX-I [Damico 2005, Damico 2006]; LmTX-II [Damico 2005]

References:
[Zahler 1981] Zahler, P.; Kramer, R. Isolation of phospholipase A2 from red cell membranes of sheep (1981), Methods Enzymol., 71, 690-698.
[Jung 2000] Jung, K.M.; Kim, D.K. Purification and characterization of a membrane-associated 48-kilodalton phospholipase A2 in leaves of broad bean (2000), Plant Physiol., 123, 1057-1067.
[Sundell 2003] Sundell, I.B.; Aziz, K.A.; Zuzel, M.; Theakston, R.D.G. The role of phospholipases A2 in the stimulation of neutrophil motility by cobra venoms (2003), Toxicon, 41, 459-468.
[Rose 2006] Rose, T.M.; Prestwich, G.D. Fluorogenic phospholipids as head group-selective reporters of phospholipase A activity (2006), ACS Chem. Biol., 1, 83-92.
[Damico 2005] Damico, D.C.; Lilla, S.; de Nucci, G.; Ponce-Soto, L.A.; Winck, F.V.; Novello, J.C.; Marangoni, S. Biochemical and enzymatic characterization of two basic Asp49 phospholipase A2 isoforms from Lachesis muta muta (Surucucu) venom (2005), Biochim. Biophys. Acta, 1726, 75-86.
[Damico 2006] Damico, D.C.; Bueno, L.G.; Rodrigues-Simioni, L.; Marangoni, S.; da Cruz-Hofling, M.A.; Novello, J.C. Functional characterization of a basic D49 phospholipase A(2) (LmTX-I) from the venom of the snake Lachesis muta muta (bushmaster) (2006), Toxicon, 47, 759-765.
[Bacha 2006] Bacha, A.B.; Gargouri, Y.; Bezzine, S.; Mejdoub, H. Purification and biochemical characterization of phospholipase A2 from dromedary pancreas (2006), Biochim. Biophys. Acta, 1760, 1202-1209.
[Jovel 2006] Jovel, S.R.; Kumagai, T.; Danshiitsoodol, N.; Matoba, Y.; Nishimura, M.; Sugiyama, M. Purification and characterization of the second Streptomyces phospholipase A2 refolded from an inclusion body (2006), Protein Expr. Purif., 50, 82-88.
[Bonfim 2008] Bonfim, V.L.; Ponce-Soto, L.A.; Martins de Souza, D.; Souza, G.H.; Baldasso, P.A.; Eberlin, M.N.; Marangoni, S. Structural and functional characterization of myotoxin, Cr-IV 1, a phospholipase A2 D49 from the venom of the snake Calloselasma rhodostoma (2008), Biologicals, 36, 168-176.
[Burke 2009a] Burke, J.E.; Dennis, E.A. Phospholipase A2 biochemistry (2009), Cardiovasc. Drugs Ther., 23, 49-59.
[Kamble 2009] Kamble, R.R.; Belgur, S.S.; Aladkatti, R.; Khazi, I.A. Synthesis and evaluation of benzophenone oximes derivatized with sydnone as inhibitors of secretory phospholipase A2 with anti-inflammatory activity (2009), Chem. Pharm. Bull., 57, 16-21.
[Figueiredo 2008a] Figueiredo, M.B.; Genta, F.A.; Garcia, E.S.; Azambuja, P. Lipid mediators and vector infection: Trypanosoma rangeli inhibits Rhodnius prolixus hemocyte phagocytosis by modulation of phospholipase A2 and PAF-acetylhydrolase activities (2008), J. Insect Physiol., 54, 1528-1537.
[Zarai 2010] Zarai, Z.; Bacha, A.B.; Horchani, H.; Bezzine, S.; Zouari, N.; Gargouri, Y.; Mejdoub, H. A novel hepatopancreatic phospholipase A2 from Hexaplex trunculus with digestive and toxic activities (2010), Arch. Biochem. Biophys., 494, 121-129.
[Guy 2009] Guy, J.E.; Stahl, U.; Lindqvist, Y. Crystal structure of a class XIB phospholipase A2 (PLA2): rice (oryza sativa) isoform-2 pla2 and an octanoate complex (2009), J. Biol. Chem., 284, 19371-19379.
[Figueiredo 2008b] Figueiredo, M.; Garcia, E.; Azambuja, P. Blockades of phospholipase A2 and platelet-activating factor receptors reduce the hemocyte phagocytosis in Rhodnius prolixus: In vitro experiments (2008), J. Insect Physiol., 54, 344-350.
[Sharbaugh 2010] Sharbaugh, D.M.; Talham, D.R. Effect of phospholipase A2 hydrolysis products on calcium oxalate precipitation at lipid interfaces (2010), Langmuir, 26, 4925-4932.
[Huancahuire-Vega 2011] Huancahuire-Vega, S.; Ponce-Soto, L.A.; Martins-de-Souza, D.; Marangoni, S. Biochemical and pharmacological characterization of PhTX-I a new myotoxic phospholipase A2 isolated from Porthidium hyoprora snake venom (2011), Comp. Biochem. Physiol. C, 154, 108-119.
[Feng 2000] Feng, V.; Joh, Y.; Ishikawa, K.; Ishida, H.; Ando, S.; Yamagaki, T.; Nakanishi, H.; Cao, S.; Matsui, I.; Kosugi, Y. Thermophilic phospholipase A2 in the cytosolic fraction from the archaeon Pyrococcus horikoshii (2000), J. Am. Oil Chem. Soc., 77, 1147-1152 .
[Smichi 2017] Smichi, N.; Othman, H.; Achouri, N.; Noiriel, A.; Arondel, V.; Srairi-Abid, N.; Abousalham, A.; Gargouri, Y.; Miled, N.; Fendri, A. Functional and structural characterization of a thermostable phospholipase A2 from a Sparidae Fish (Diplodus annularis) (2017), J. Agric. Food Chem., 65, 2468-2480 .
[Almeida 2016] Almeida, J.R.; Resende, L.M.; Silva, A.G.; Ribeiro, R.I.; Stabeli, R.G.; Soares, A.M.; Calderon, L.A.; Marangoni, S.; Da Silva, S.L. Biochemical and functional studies of ColTx-I, a new myotoxic phospholipase A2 isolated from Crotalus oreganus lutosus (Great Basin rattlesnake) snake venom (2016), Toxicon, 117, 1-12 .